Afoxolaner (USAN)
KEGG drug D10361

Properties:
- Formula: C26H17ClF9N3O3
- Exact mass: 625.0815
- Mol weight: 625.8701

Efficacy:
- Insecticide (veterinary)

Cross-references:
- CAS: 1093861-60-9
- PubChem: 172232454
- ChEMBL: CHEMBL2219412
